Pathway: L-leucine biosynthesis
Organism: Caldicellulosiruptor saccharolyticus (strain ATCC 43494 / DSM 8903 / Tp8T 6331)

Class: Amino-acid biosynthesis

Sub-pathway: L-leucine from 3-methyl-2-oxobutanoate
Step 2 of 4: 3-isopropylmalate dehydratase large subunit, gene leuC (Csac_1331), UniProt A4XJ48, EC 4.2.1.33
  (2R,3S)-3-isopropylmalate = (2S)-2-isopropylmalate [RHEA:32287]
  Cofactors: [4Fe-4S] cluster
  Function: Catalyzes the isomerization between 2-isopropylmalate and 3-isopropylmalate, via the formation of 2-isopropylmaleate.
  Evidence for the pathway: by sequence model
Step 2 of 4: 3-isopropylmalate dehydratase small subunit, gene leuD (Csac_1332), UniProt A4XJ49, EC 4.2.1.33
  (2R,3S)-3-isopropylmalate = (2S)-2-isopropylmalate [RHEA:32287]
  Function: Catalyzes the isomerization between 2-isopropylmalate and 3-isopropylmalate, via the formation of 2-isopropylmaleate.
  Evidence for the pathway: by sequence model
